OptFlux repository model iBif452: Glycerol/Exchange
Organism: an organism that the file does not name
1 reaction.

Boundary reactions, boundary, closed by default: Glycerol_C3H8O3.